Reaction: maleylacetate reductase
KEGG reaction R09223

## Equation
2-Chloro-5-methylmaleylacetate + NADH + H+ <=> 5-Methylmaleylacetate + NAD+ + Hydrochloric acid

## Compounds
NAD+ (C00003, C21H28N7O14P2)
NADH (C00004, C21H29N7O14P2)
H+ (C00080, H)
Hydrochloric acid (C01327, HCl)
2-Chloro-5-methylmaleylacetate (C18305, C7H7ClO5)
5-Methylmaleylacetate (C18306, C7H8O5)

## Substrate-product pairs
NAD+ / NADH (RC00001)
2-Chloro-5-methylmaleylacetate / 5-Methylmaleylacetate (RC01335)

## Pathways
Toluene degradation (map00623)
Microbial metabolism in diverse environments (map01120)

## Enzymes
maleylacetate reductase (EC 1.3.1.32)

## Orthologs
maleylacetate reductase (K00217)
